Pathway figure: Simplifying the B Complex: How Vitamins B6 and B9 Modulate One Carbon Metabolism in Cancer and Beyond
Paper: Simplifying the B Complex: How Vitamins B6 and B9 Modulate One Carbon Metabolism in Cancer and Beyond. Carolina N. Franco, et al. Metabolites. 2022 Oct;12(10):961. PMC9609401, F2

Caption: Vitamin B9 and the Folate Family. Folate or folic acid is obtained from diet and must be converted to tetrahydrofolate (THF) before it can enter the folate cycle. Dietary 5-methyl-THF can also become incorporated. Folate is converted first to dihydrofolate (DHF) before becoming THF, the universal methyl-acceptor of the one carbon pathway. Methylation can occur on the 5 or 10 N groups of THF in 5,10-methylene-THF and 5-methyl-THF.
